a [Co(I) quaternary-amine-specific corrinoid protein] (cpd48677) in ModelSEED biochemistry

formula C54H80CoN14O9R2, charge 1; SMILES *[NH2+][C@@H](Cc1c[nH]c[n+]1[Co-4]123[N]4C5=C(C)C6=[N+]1C(=CC1=[N+]2C(=C(C)C2=[N+]3[C@@](C)([C@H]4[C@H](CC(N)=O)[C@@]5(C)CCC(=O)NC[C@@H](C)O)[C@@](C)(CC(N)=O)[C@@H]2CCC(N)=O)[C@@](C)(CC(N)=O)[C@@H]1CCC(N)=O)C(C)(C)[C@@H]6CCC(N)=O)C(*)=O

MetaCyc CoI-MtpC-Proteins

Formed in:
- THF-GLU-N + a [methyl-Co(III) quaternary-amine-specific corrinoid protein] <=> H+ + a [Co(I) quaternary-amine-specific corrinoid protein] (rxn57477)
- H2O + ATP + RH + a [Co(II) quaternary-amine-specific corrinoid protein] <=> ADP + Phosphate + 2 H+ + Acceptor + a [Co(I) quaternary-amine-specific corrinoid protein] (rxn60160)
Consumed in:
- H+ + Carnitine + a [Co(I) quaternary-amine-specific corrinoid protein] <=> (3R)-4-(dimethylamino)-3-hydroxybutanoate + a [methyl-Co(III) quaternary-amine-specific corrinoid protein] (rxn58047)
- H+ + Stachydrine + a [Co(I) quaternary-amine-specific corrinoid protein] <=> monomethyl proline + a [methyl-Co(III) quaternary-amine-specific corrinoid protein] (rxn58094)